Organism: Mus musculus

Receptors in cell-cell communication lists:
- Ednra (Endothelin-1 receptor): listed by Baccin 2020, Cain 2020, CellChatDB v2, CellTalkDB, ConnectomeDB2025, Ding 2016, LIANA mouse consensus, NicheNet v1, OmniPath ligrecextra, Skelly 2018; EDN signalling; secreted signaling; KEGG: mmu04080; inferred from the human pair; stimulation; Cytokine; secreted ligand; curators' verdict: correct; PMID 16381603, 10770212, 7647976, 9082970, 8440682, 6479761, 15629009, 7509919, 23597562, 16713569, 36882417, 16597412, 90829707
- Ednrb (Endothelin receptor type B): listed by Baccin 2020, Cain 2020, CellChatDB v2, CellTalkDB, ConnectomeDB2025, LIANA mouse consensus, NicheNet v1, OmniPath ligrecextra, Skelly 2018; EDN signalling; secreted signaling; KEGG: mmu04080; inferred from the human pair; predicted; stimulation; Cytokine; secreted ligand; curators' verdict: correct; PMID 27451097, 30919368, 16381603, 12972292, 1713452, 2175397, 7524189, 16713569, 16597412, 8440682, 36882417, 23597562, 15629009, 37096326
- Kel (Kell blood group glycoprotein homolog): listed by Baccin 2020, Cain 2020, CellTalkDB, LIANA mouse consensus, OmniPath ligrecextra, Skelly 2018; Cytokine; secreted ligand; curators' verdict: correct; PMID 10438732
- Adgrl4 (Adhesion G protein-coupled receptor L4): listed by Cain 2020, OmniPath ligrecextra; PMID 32196115
- Adra1a (Alpha-1A adrenergic receptor): listed by NicheNet v1; predicted
- Adra1b (Alpha-1B adrenergic receptor): listed by NicheNet v1; predicted
- Adra1d (Alpha-1D adrenergic receptor): listed by NicheNet v1; predicted
- Agtr1a (Type-1 angiotensin II receptor A): listed by NicheNet v1; predicted
- Avpr1a (Vasopressin V1a receptor): listed by NicheNet v1; predicted
- Avpr1b (Vasopressin V1b receptor): listed by NicheNet v1; predicted
- Bdkrb1 (B1 bradykinin receptor): listed by NicheNet v1; predicted
- Bdkrb2 (B2 bradykinin receptor): listed by NicheNet v1; predicted
- Casr (Extracellular calcium-sensing receptor): listed by NicheNet v1; predicted
- Cckar (Cholecystokinin receptor type A): listed by NicheNet v1; predicted
- Cckbr (Gastrin/cholecystokinin type B receptor): listed by NicheNet v1; predicted
- Chrm1 (Muscarinic acetylcholine receptor M1): listed by NicheNet v1; predicted
- Chrm3 (Muscarinic acetylcholine receptor M3): listed by NicheNet v1; predicted
- Chrm5 (Muscarinic acetylcholine receptor M5): listed by NicheNet v1; predicted
- Cysltr1 (Cysteinyl leukotriene receptor 1): listed by NicheNet v1; predicted
- Cysltr2 (Cysteinyl leukotriene receptor 2): listed by NicheNet v1; predicted
- F2r (Proteinase-activated receptor 1): listed by NicheNet v1; predicted
- F2rl1 (Proteinase-activated receptor 2): listed by NicheNet v1; predicted
- F2rl2 (Proteinase-activated receptor 3): listed by NicheNet v1; predicted
- F2rl3 (Proteinase-activated receptor 4): listed by NicheNet v1; predicted
- Ffar1 (Free fatty acid receptor 1): listed by NicheNet v1; predicted
- Ffar2 (Free fatty acid receptor 2): listed by NicheNet v1; predicted
- Ffar3 (Free fatty acid receptor 3): listed by NicheNet v1; predicted
- Fpr2 (Formyl peptide receptor 2): listed by NicheNet v1; predicted
- Gcgr (Glucagon receptor): listed by NicheNet v1; predicted
- Ghsr (Growth hormone secretagogue receptor type 1): listed by NicheNet v1; predicted
- Gnrhr (Gonadotropin-releasing hormone receptor): listed by NicheNet v1; predicted
- Gpr132 (Probable G protein-coupled receptor 132): listed by NicheNet v1; predicted
- Gpr17 (Uracil nucleotide/cysteinyl leukotriene receptor): listed by NicheNet v1; predicted
- Gpr4 (G protein-coupled receptor 4): listed by NicheNet v1; predicted
- Gpr65 (G protein-coupled receptor 65): listed by NicheNet v1; predicted
- Gpr68 (G protein-coupled receptor 68): listed by NicheNet v1; predicted
- Gprc6a (G protein-coupled receptor family C group 6 member A): listed by NicheNet v1; predicted
- Grm1 (Metabotropic glutamate receptor 1): listed by NicheNet v1; predicted
- Grm5 (Metabotropic glutamate receptor 5): listed by NicheNet v1; predicted
- Grpr (Gastrin-releasing peptide receptor): listed by NicheNet v1; predicted
- Hcrtr1 (Orexin/Hypocretin receptor type 1): listed by NicheNet v1; predicted
- Hcrtr2 (Orexin receptor type 2): listed by NicheNet v1; predicted
- Hrh1 (Histamine H1 receptor): listed by NicheNet v1; predicted
- Htr2a (5-hydroxytryptamine receptor 2A): listed by NicheNet v1; predicted
- Htr2b (5-hydroxytryptamine receptor 2B): listed by NicheNet v1; predicted
- Htr2c (5-hydroxytryptamine receptor 2C): listed by NicheNet v1; predicted
- Kiss1r (KiSS-1 receptor): listed by NicheNet v1; predicted
- Lpar1 (Lysophosphatidic acid receptor 1): listed by NicheNet v1; predicted
- Lpar2 (Lysophosphatidic acid receptor 2): listed by NicheNet v1; predicted
- Lpar3 (Lysophosphatidic acid receptor 3): listed by NicheNet v1; predicted
- Lpar4 (Lysophosphatidic acid receptor 4): listed by NicheNet v1; predicted
- Lpar5 (Lysophosphatidic acid receptor 5): listed by NicheNet v1; predicted
- Lpar6 (Lysophosphatidic acid receptor 6): listed by NicheNet v1; predicted
- Ltb4r1: listed by NicheNet v1; predicted
- Ltb4r2 (Leukotriene B4 receptor 2): listed by NicheNet v1; predicted
- Mchr1 (Melanin-concentrating hormone receptor 1): listed by NicheNet v1; predicted
- Nmbr (Neuromedin-B receptor): listed by NicheNet v1; predicted
- Nmur1 (Neuromedin-U receptor 1): listed by NicheNet v1; predicted
- Nmur2 (Neuromedin-U receptor 2): listed by NicheNet v1; predicted
- Npffr1: listed by NicheNet v1; predicted
- Npffr2 (Neuropeptide FF receptor 2): listed by NicheNet v1; predicted
- Npsr1 (Neuropeptide S receptor): listed by NicheNet v1; predicted
- Ntsr1 (Neurotensin receptor type 1): listed by NicheNet v1; predicted
- Ntsr2 (Neurotensin receptor type 2): listed by NicheNet v1; predicted
- Opn4 (Melanopsin): listed by NicheNet v1; predicted
- Oxtr (Oxytocin receptor): listed by NicheNet v1; predicted
- P2ry1 (P2Y purinoceptor 1): listed by NicheNet v1; predicted
- P2ry10 (Putative P2Y purinoceptor 10): listed by NicheNet v1; predicted
- P2ry2 (P2Y purinoceptor 2): listed by NicheNet v1; predicted
- P2ry6 (P2Y purinoceptor 6): listed by NicheNet v1; predicted
- Prokr1 (Prokineticin receptor 1): listed by NicheNet v1; predicted
- Prokr2 (Prokineticin receptor 2): listed by NicheNet v1; predicted
- Ptafr (Platelet-activating factor receptor): listed by NicheNet v1; predicted
- Ptger1 (Prostaglandin E2 receptor EP1 subtype): listed by NicheNet v1; predicted
- Ptgfr (Prostaglandin F2-alpha receptor): listed by NicheNet v1; predicted
- Qrfpr (Pyroglutamylated RF-amide peptide receptor): listed by NicheNet v1; predicted
- Tacr1 (Substance-P receptor): listed by NicheNet v1; predicted
- Tacr2 (Substance-K receptor): listed by NicheNet v1; predicted
- Tacr3 (Neuromedin-K receptor): listed by NicheNet v1; predicted
- Tbxa2r (Thromboxane A2 receptor): listed by NicheNet v1; predicted
- Trhr (Thyrotropin-releasing hormone receptor): listed by NicheNet v1; predicted
- Uts2r (Urotensin-2 receptor): listed by NicheNet v1; predicted
- Xcr1 (Chemokine XC receptor 1): listed by NicheNet v1; predicted

Ligand: Edn1
Protein name: Endothelin-1